Curated chemical-gene interactions, Comparative Toxicogenomics Database
Organism: Rattus norvegicus

The compound results in increased expression of mRNA:
- Cyba, Cybb, Ncf1, Nox3 (PMID 16785328)
- Gja1 (PMID 15094358)

The compound results in decreased expression of mRNA:
- Calca, Calcb (PMID 15120475)

The compound results in decreased expression of:
- Il1b, Nos1 (PMID 12160195)

The compound results in decreased expression of protein:
- Calca (PMID 15120475)

The compound results in increased expression of protein:
- Gja1 (PMID 15094358)

Interactions in context:
- Capsaicin promotes the reaction [the compound results in decreased expression of CALCA protein] (PMID 15120475)
- [CYP2B1 protein results in increased metabolism of Benzene] which results in increased chemical synthesis of the compound (PMID 8211999)
- [CYP2E1 protein results in increased metabolism of Benzene] which results in increased chemical synthesis of the compound (PMID 8211999)
- CYP2E1 protein results in increased metabolism of the compound (PMID 8211999)
- [CYP2E1 protein results in increased metabolism of the compound] which results in increased chemical synthesis of catechol (PMID 8211999)
- [CYP2E1 protein results in increased metabolism of the compound] which results in increased chemical synthesis of hydroquinone (PMID 8211999)
- EPHX1 protein promotes the reaction [[CYP2E1 protein results in increased metabolism of Benzene] which results in increased chemical synthesis of the compound] (PMID 8211999)
- EPHX1 protein promotes the reaction [CYP2E1 protein results in increased metabolism of the compound] (PMID 8211999)
- EPHX1 protein promotes the reaction [[CYP2E1 protein results in increased metabolism of the compound] which results in increased chemical synthesis of catechol] (PMID 8211999)
- EPHX1 protein promotes the reaction [[CYP2E1 protein results in increased metabolism of the compound] which results in increased chemical synthesis of hydroquinone] (PMID 8211999)
- [Glutathione co-treated with [CYP2E1 protein results in increased metabolism of the compound]] results in increased chemical synthesis of [Glutathione binds to hydroquinone metabolite] (PMID 8211999)
- tempol inhibits the reaction [the compound results in decreased expression of IL1B mRNA] (PMID 16785328)
- tempol inhibits the reaction [the compound results in decreased expression of NOS1 mRNA] (PMID 16785328)
- UGT1A6 protein results in increased metabolism of the compound (PMID 9118891)

Effects on cell and tissue processes:
- the compound results in increased ATP hydrolysis activity, in Brain (PMID 30590068)
- the compound affects P-type ion transporter activity, in Brain (PMID 30590068)
- the compound results in increased regulation of blood pressure, in Cardiovascular System (PMID 20409856)
- Vitamin E inhibits the reaction [the compound results in increased regulation of blood pressure], in Cardiovascular System (PMID 20409856)
- the compound results in increased response to oxidative stress, in Brain (PMID 20409856)
- Vitamin E inhibits the reaction [the compound results in increased response to oxidative stress], in Brain (PMID 20409856)

Compound: Phenol (MeSH D019800)
